Category: Pyramidal neurons
Organism: Homo sapiens
Source: UniProt tissue, tissue

Members (4):
- ATL1, EPHA5, FAM171A1, LRRK2